# ZMYND8
Organism: Homo sapiens
Identifier: Q9ULU4
Protein name: MYND-type zinc finger-containing chromatin reader ZMYND8

Regulation collected from pathway and interaction resources:
1. PRKCB (Protein kinase C beta type) acts on ZMYND8 [HPRD, PhosphoPoint, SPIKE; PMID 11003709, 16713569]
2. ZMYND8 (MYND-type zinc finger-containing chromatin reader ZMYND8) activates ZMYND8 [HINT, SIGNOR; PMID 28966017, 27477906]
3. ATM (Serine-protein kinase ATM) acts on ZMYND8 [SPIKE; PMID 17525332]
4. BRD2 (Bromodomain-containing protein 2) activates ZMYND8 [SIGNOR; PMID 29018219]
5. PRKCA (Protein kinase C alpha type) acts on ZMYND8 [Cui2007, NetworKIN, Wang; PMID 17570479]
6. ESR1 (Estrogen receptor) induces transcription of ZMYND8 [DoRothEA-A, HTRIdb, IntAct, PAZAR, ReMap, DoRothEA confidence A; PMID 18414489, 26153859]
7. AR (Androgen receptor) regulates transcription of ZMYND8 [HTRIdb, JASPAR, ReMap, DoRothEA confidence C; PMID 20610535]
8. FOXA1 (Hepatocyte nuclear factor 3-alpha) regulates transcription of ZMYND8 [ENCODE-proximal, PAZAR, ReMap, DoRothEA confidence B; PMID 21572391]
9. FOXP3 (Forkhead box protein P3) regulates transcription of ZMYND8 [HTRIdb; PMID 20554955]
10. HIF1A (Hypoxia-inducible factor 1-alpha) regulates transcription of ZMYND8 [HOCOMOCO, HTRIdb, PAZAR, ReMap, DoRothEA confidence B; PMID 19828020]
11. Binding partners, no direction known: ATN1 [HPRD, SPIKE; PMID 16713569]; DBN1 [HINT, IntAct; PMID 28966017]; FHOD1 [HPRD, SPIKE; PMID 15095401, 16713569]; GRIN2A [Cui2007, Wang]; ITGB1 [Cui2007, Wang]; NHERF1 [Cui2007, Wang]; RERE [HPRD, SPIKE; PMID 16713569]; SRC [Cui2007, Wang]; USP7 [HPRD, SPIKE; PMID 16713569]; ZFYVE9 [HPRD, SPIKE; PMID 15231748, 16713569]

Intercellular roles and location: intracellular, receptor